Dexamethasone (part 8 of 23)
Mus musculus, Comparative Toxicogenomics Database, MeSH D003907

- [Dexamethasone co-treated with Rosiglitazone co-treated with 1-Methyl-3-isobutylxanthine co-treated with INS1 protein] results in decreased expression of HMGCR mRNA (PMID 16054899)
- Dexamethasone inhibits the reaction [lipopolysaccharide, Escherichia coli O111 B4 results in decreased expression of HMOX1 protein] (PMID 38729284)
- Dexamethasone inhibits the reaction [Lipopolysaccharides results in decreased expression of HMOX1 protein] (PMID 26363199)
- Dexamethasone inhibits the reaction [Zymosan results in increased expression of HMOX1 protein] (PMID 11454666)
- Dexamethasone promotes the reaction [lipopolysaccharide, E coli O55-B5 results in increased expression of HMOX1 protein] (PMID 30849337)
- [Dexamethasone co-treated with Rosiglitazone co-treated with 1-Methyl-3-isobutylxanthine co-treated with INS1 protein] results in decreased expression of HMOX2 mRNA (PMID 16054899)
- [Dexamethasone co-treated with Rosiglitazone co-treated with 1-Methyl-3-isobutylxanthine co-treated with INS1 protein] results in increased expression of HP mRNA (PMID 16054899)
- Tetrachlorodibenzodioxin inhibits the reaction [[Dexamethasone co-treated with Rosiglitazone co-treated with 1-Methyl-3-isobutylxanthine co-treated with INS1 protein] results in increased expression of HP mRNA] (PMID 16054899)
- Mifepristone inhibits the reaction [Dexamethasone results in decreased activity of HSF1 protein] (PMID 14673132)
- Dexamethasone inhibits the reaction [Lipopolysaccharides results in decreased expression of HSPA12B mRNA] (PMID 38901789)
- Dexamethasone inhibits the reaction [Lipopolysaccharides results in decreased expression of HSPA12B protein] (PMID 38901789)
- Dexamethasone inhibits the reaction [Ovalbumin results in increased expression of HTR3A mRNA] (PMID 37004399)
- [Ascorbic Acid co-treated with Dexamethasone co-treated with beta-glycerophosphoric acid] results in increased expression of IBSP mRNA (PMID 26492236)
- N-(oxo-5,6-dihydrophenanthridin-2-yl)-N,N-dimethylacetamide hydrochloride inhibits the reaction [[Ascorbic Acid co-treated with Dexamethasone co-treated with beta-glycerophosphoric acid] results in increased expression of IBSP mRNA] (PMID 26492236)
- Dexamethasone inhibits the reaction [Dextran Sulfate results in increased expression of ICAM1 mRNA] (PMID 25448682)
- Dexamethasone inhibits the reaction [lipopolysaccharide, Escherichia coli O111 B4 results in increased expression of ICAM1 protein] (PMID 25080890)
- Dexamethasone inhibits the reaction [Lipopolysaccharides results in increased expression of ICAM1 mRNA] (PMID 22185406)
- Dexamethasone inhibits the reaction [Paraquat results in increased expression of ICAM1 mRNA] (PMID 36031164)
- Dexamethasone inhibits the reaction [RELA protein affects the localization of ICAM1 protein] (PMID 18946195)
- Dexamethasone inhibits the reaction [TNF protein results in increased expression of ICAM1 mRNA] (PMID 18946195)
- Dexamethasone inhibits the reaction [TNF protein results in increased expression of ICAM1 protein] (PMID 18946195)
- TNF protein promotes the reaction [[Zinc co-treated with Nickel co-treated with Cobalt co-treated with 1-Methyl-3-isobutylxanthine co-treated with Dexamethasone co-treated with INS1 protein] results in decreased expression of ICAM1 mRNA] (PMID 23503329)
- [Zinc co-treated with Nickel co-treated with Cobalt co-treated with 1-Methyl-3-isobutylxanthine co-treated with Dexamethasone co-treated with INS1 protein] results in decreased expression of ICAM1 mRNA (PMID 23503329)
- [Palmitic Acid co-treated with 1-Methyl-3-isobutylxanthine co-treated with Dexamethasone co-treated with INS1 protein] results in increased expression of ID3 mRNA (PMID 34968464)
- [sodium arsenite co-treated with 1-Methyl-3-isobutylxanthine co-treated with Dexamethasone co-treated with INS1 protein] results in increased expression of ID3 mRNA (PMID 34968464)
- [sodium arsenite co-treated with Palmitic Acid co-treated with 1-Methyl-3-isobutylxanthine co-treated with Dexamethasone co-treated with INS1 protein] results in increased expression of ID3 mRNA (PMID 34968464)
- sodium arsenite promotes the reaction [[Palmitic Acid co-treated with 1-Methyl-3-isobutylxanthine co-treated with Dexamethasone co-treated with INS1 protein] results in increased expression of ID3 mRNA] (PMID 34968464)
- [Dexamethasone co-treated with Rosiglitazone co-treated with 1-Methyl-3-isobutylxanthine co-treated with INS1 protein] results in increased expression of IDH1 mRNA (PMID 16054899)
- [1-Methyl-3-isobutylxanthine co-treated with Dexamethasone co-treated with INS1 protein] results in increased expression of IDH3A mRNA (PMID 23428407)
- [Dexamethasone co-treated with Rosiglitazone co-treated with 1-Methyl-3-isobutylxanthine co-treated with INS1 protein] results in increased expression of IFI202B mRNA (PMID 16054899)
- [Dexamethasone co-treated with Rosiglitazone co-treated with 1-Methyl-3-isobutylxanthine co-treated with INS1 protein] results in increased expression of IFI204 mRNA (PMID 16054899)
- [1-Methyl-3-isobutylxanthine co-treated with Dexamethasone co-treated with INS protein] results in increased expression of IFI27L2A mRNA (PMID 24848799)
- [Dexamethasone co-treated with Rosiglitazone co-treated with 1-Methyl-3-isobutylxanthine co-treated with INS1 protein] results in decreased expression of IFI47 mRNA (PMID 16054899)
- Tetrachlorodibenzodioxin inhibits the reaction [[Dexamethasone co-treated with Rosiglitazone co-treated with 1-Methyl-3-isobutylxanthine co-treated with INS1 protein] results in decreased expression of IFI47 mRNA] (PMID 16054899)
- [Dexamethasone co-treated with Rosiglitazone co-treated with 1-Methyl-3-isobutylxanthine co-treated with INS1 protein] results in increased expression of IFIT1 mRNA (PMID 16054899)
- [Dexamethasone co-treated with Rosiglitazone co-treated with 1-Methyl-3-isobutylxanthine co-treated with INS1 protein] results in decreased expression of IFNAR2 mRNA (PMID 16054899)
- Tetrachlorodibenzodioxin inhibits the reaction [[Dexamethasone co-treated with Rosiglitazone co-treated with 1-Methyl-3-isobutylxanthine co-treated with INS1 protein] results in decreased expression of IFNAR2 mRNA] (PMID 16054899)
- Dexamethasone inhibits the reaction [[IFNB1 protein co-treated with Lipopolysaccharides] results in increased abundance of Nitric Oxide] (PMID 22185406)
- Dexamethasone inhibits the reaction [Paraquat results in increased expression of IFNB1 mRNA] (PMID 34455893)
- Dexamethasone inhibits the reaction [Paraquat results in increased secretion of IFNB1 protein] (PMID 34455893)
- [bisphenol A co-treated with INS1 protein co-treated with 1-Methyl-3-isobutylxanthine co-treated with Dexamethasone] affects the expression of IFNG mRNA (PMID 33203037)
- Dexamethasone inhibits the reaction [Antigens, Dermatophagoides results in increased expression of IFNG mRNA] (PMID 31751647)
- Dexamethasone inhibits the reaction [[IFNG protein co-treated with Lipopolysaccharides] results in increased abundance of Nitric Oxide] (PMID 22185406)
- Dexamethasone inhibits the reaction [[Lipopolysaccharides co-treated with IFNG protein] results in increased expression of NOS2 mRNA] (PMID 12794164)
- Dexamethasone inhibits the reaction [[Lipopolysaccharides co-treated with IFNG protein] results in increased expression of NOS2 protein] (PMID 12794164)
- Dexamethasone inhibits the reaction [Lipopolysaccharides results in increased expression of IFNG mRNA] (PMID 16880258)
- Dexamethasone inhibits the reaction [Lipopolysaccharides results in increased expression of IFNG protein] (PMID 21951872, 27568862)
- Dexamethasone inhibits the reaction [Ovalbumin results in decreased secretion of IFNG protein] (PMID 36350155)
- Dexamethasone inhibits the reaction [Oxazolone results in increased expression of IFNG protein] (PMID 18670081)
- Dexamethasone inhibits the reaction [[TNF protein co-treated with IFNG protein] results in increased chemical synthesis of Nitric Oxide] (PMID 12612912)
- Mifepristone inhibits the reaction [Dexamethasone results in decreased expression of IFNG protein] (PMID 12504806)
- Dexamethasone inhibits the reaction [Lipopolysaccharides results in decreased expression of IFNGR1 mRNA] (PMID 22185406)
- [Dexamethasone co-treated with IGF1 protein] results in increased expression of MYOG mRNA (PMID 22936724)
- [Dexamethasone co-treated with Rosiglitazone co-treated with 1-Methyl-3-isobutylxanthine co-treated with INS1 protein] results in increased expression of IGF1 mRNA (PMID 16054899)
- Dexamethasone promotes the reaction [IGF1 protein results in increased expression of MYH4 mRNA] (PMID 22936724)
- Dexamethasone promotes the reaction [IGF1 protein results in increased expression of MYH8 mRNA] (PMID 22936724)
- IGF1 protein promotes the reaction [Dexamethasone results in increased expression of MYH4 mRNA] (PMID 22936724)
- IGF1 protein promotes the reaction [Dexamethasone results in increased expression of MYH8 mRNA] (PMID 22936724)
- naringin inhibits the reaction [Dexamethasone results in increased expression of IGF1 mRNA] (PMID 30878453)
- [Dexamethasone co-treated with Rosiglitazone co-treated with 1-Methyl-3-isobutylxanthine co-treated with INS1 protein] results in decreased expression of IGF1R mRNA (PMID 16054899)
- [Dexamethasone co-treated with Rosiglitazone co-treated with 1-Methyl-3-isobutylxanthine co-treated with INS1 protein] results in increased expression of IGFBP3 mRNA (PMID 16054899)
- Tetrachlorodibenzodioxin inhibits the reaction [[Dexamethasone co-treated with Rosiglitazone co-treated with 1-Methyl-3-isobutylxanthine co-treated with INS1 protein] results in increased expression of IGFBP3 mRNA] (PMID 16054899)
- [Dexamethasone co-treated with Rosiglitazone co-treated with 1-Methyl-3-isobutylxanthine co-treated with INS1 protein] results in increased expression of IGFBP5 mRNA (PMID 16054899)
- Tetrachlorodibenzodioxin inhibits the reaction [[Dexamethasone co-treated with Rosiglitazone co-treated with 1-Methyl-3-isobutylxanthine co-treated with INS1 protein] results in increased expression of IGFBP5 mRNA] (PMID 16054899)
- apicidin inhibits the reaction [Dexamethasone results in decreased expression of IGSF9 mRNA] (PMID 27645313)
- KDM1A protein affects the reaction [Valproic Acid inhibits the reaction [Dexamethasone results in decreased expression of IGSF9 mRNA]] (PMID 27645313)
- Valproic Acid inhibits the reaction [Dexamethasone results in decreased expression of IGSF9 mRNA] (PMID 27645313)
- [Dexamethasone co-treated with Rosiglitazone co-treated with 1-Methyl-3-isobutylxanthine co-treated with INS1 protein] results in decreased expression of IIGP1 mRNA (PMID 16054899)
- Tetrachlorodibenzodioxin inhibits the reaction [[Dexamethasone co-treated with Rosiglitazone co-treated with 1-Methyl-3-isobutylxanthine co-treated with INS1 protein] results in decreased expression of IIGP1 mRNA] (PMID 16054899)
- Dexamethasone inhibits the reaction [Ovalbumin results in increased expression of and results in increased phosphorylation of IKBKB protein] (PMID 37004399)
- Dexamethasone inhibits the reaction [Ovalbumin results in increased phosphorylation of IKBKB protein] (PMID 36350155)
- Dexamethasone affects the reaction [[Lipopolysaccharides co-treated with IL10 protein] affects the activity of MPO protein] (PMID 37177863)
- Dexamethasone inhibits the reaction [Lipopolysaccharides results in increased expression of IL10 mRNA] (PMID 21511011)
- Dexamethasone inhibits the reaction [Lipopolysaccharides results in increased expression of IL10 protein] (PMID 27568862)
- Dexamethasone promotes the reaction [Lipopolysaccharides results in increased expression of IL10 protein] (PMID 37177863)
- Dexamethasone promotes the reaction [Silicon Dioxide results in increased expression of IL10 mRNA] (PMID 21414392)
- [IL10 protein co-treated with Dexamethasone] inhibits the reaction [Lipopolysaccharides results in decreased expression of TNFRSF1B protein] (PMID 37177863)
- [IL10 protein co-treated with Dexamethasone] inhibits the reaction [Lipopolysaccharides results in increased expression of MAPK9 protein] (PMID 37177863)
- [IL10 protein co-treated with Dexamethasone] inhibits the reaction [Lipopolysaccharides results in increased expression of MMP2 protein] (PMID 37177863)
- [IL10 protein co-treated with Dexamethasone] inhibits the reaction [Lipopolysaccharides results in increased expression of TLR4 protein] (PMID 37177863)
- [IL10 protein co-treated with Dexamethasone] inhibits the reaction [Lipopolysaccharides results in increased expression of TNFRSF1A protein] (PMID 37177863)
- [IL10 protein co-treated with Dexamethasone] inhibits the reaction [Lipopolysaccharides results in increased expression of TNFSF11 protein] (PMID 37177863)
- [Dexamethasone co-treated with Rosiglitazone co-treated with 1-Methyl-3-isobutylxanthine co-treated with INS1 protein] results in decreased expression of IL10RB mRNA (PMID 16054899)
- Dexamethasone inhibits the reaction [Lipopolysaccharides results in increased expression of IL12A mRNA] (PMID 22185406)
- Dexamethasone inhibits the reaction [Antigens, Dermatophagoides results in increased expression of IL12B mRNA] (PMID 31751647)
- Dexamethasone inhibits the reaction [Lipopolysaccharides results in increased expression of IL12B mRNA] (PMID 16880258)
- Dexamethasone inhibits the reaction [Lipopolysaccharides results in increased expression of IL12B protein] (PMID 27568862)
- Dexamethasone inhibits the reaction [Antigens, Dermatophagoides results in increased expression of IL13 mRNA] (PMID 31751647, 36610671)
- Dexamethasone inhibits the reaction [Lipopolysaccharides results in increased expression of IL13 protein] (PMID 27568862)
- Dexamethasone inhibits the reaction [[Ovalbumin co-treated with Aluminum Hydroxide] results in increased expression of IL13 protein] (PMID 35481609)
- [Dexamethasone inhibits the reaction [Ovalbumin co-treated with Ozone]] which results in increased expression of IL13 protein (PMID 34760922)
- Dexamethasone inhibits the reaction [[Ovalbumin co-treated with Particulate Matter] results in increased expression of IL13 mRNA] (PMID 35335934)
- Dexamethasone inhibits the reaction [Ovalbumin results in increased expression of IL13 mRNA] (PMID 37004399)
- Dexamethasone inhibits the reaction [Ovalbumin results in increased expression of IL13 protein] (PMID 31669322, 37004399)
- Dexamethasone inhibits the reaction [Ovalbumin results in increased secretion of IL13 protein] (PMID 36350155)
- Genistein affects the reaction [Dexamethasone results in increased expression of IL13RA2 mRNA] (PMID 29624291)
- Dexamethasone inhibits the reaction [Ovalbumin results in increased expression of IL17A mRNA] (PMID 37004399)
- Dexamethasone inhibits the reaction [Ovalbumin results in increased expression of IL17A protein] (PMID 31669322, 37004399)
- Amiodarone promotes the reaction [Dexamethasone results in decreased expression of IL18 mRNA] (PMID 25900201)
- Dexamethasone inhibits the reaction [Dextran Sulfate results in increased expression of IL18 protein] (PMID 25448682)
- Dexamethasone inhibits the reaction [Carrageenan inhibits the reaction [Morphine results in decreased expression of IL1A protein]] (PMID 12182845)
- Dexamethasone inhibits the reaction [IL1A protein promotes the reaction [Lipopolysaccharides results in increased activity of NOS2 protein]] (PMID 7540993)
- Dexamethasone inhibits the reaction [Lipopolysaccharides results in increased expression of IL1A mRNA] (PMID 16880258, 22185406)
- Dexamethasone inhibits the reaction [Lipopolysaccharides results in increased expression of IL1A protein] (PMID 27568862)
- Dexamethasone inhibits the reaction [Morphine inhibits the reaction [Carrageenan results in decreased expression of IL1A protein]] (PMID 12182845)
- [Amiodarone co-treated with Dexamethasone] results in decreased expression of IL1B mRNA (PMID 25900201)
- [bisphenol A co-treated with INS1 protein co-treated with 1-Methyl-3-isobutylxanthine co-treated with Dexamethasone] affects the expression of IL1B mRNA (PMID 33203037)
- [Dexamethasone co-treated with Curcumin] inhibits the reaction [[Ovalbumin co-treated with lipopolysaccharide, Escherichia coli O111 B4] results in increased expression of IL1B mRNA] (PMID 34998855)
- [Dexamethasone co-treated with Curcumin] inhibits the reaction [[Ovalbumin co-treated with lipopolysaccharide, Escherichia coli O111 B4] results in increased expression of IL1B protein] (PMID 34998855)
- Dexamethasone inhibits the reaction [Bleomycin results in increased expression of IL1B mRNA] (PMID 28300665, 28694203)
- Dexamethasone inhibits the reaction [Bleomycin results in increased expression of IL1B protein] (PMID 28694203)
- Dexamethasone inhibits the reaction [Dextran Sulfate results in increased expression of IL1B protein] (PMID 25448682)
- Dexamethasone inhibits the reaction [gelsemine results in increased expression of IL1B protein] (PMID 34627953)
- Dexamethasone inhibits the reaction [Glycosides metabolite results in increased expression of IL1B protein] (PMID 23756126)
- Dexamethasone inhibits the reaction [lipopolysaccharide, Escherichia coli O111 B4 results in increased expression of IL1B mRNA] (PMID 38729284)
- Dexamethasone inhibits the reaction [lipopolysaccharide, Escherichia coli O111 B4 results in increased expression of IL1B protein] (PMID 30924981, 38729284)
- Dexamethasone inhibits the reaction [Lipopolysaccharides results in increased expression of and results in increased secretion of IL1B protein] (PMID 35616142)
- Dexamethasone inhibits the reaction [Lipopolysaccharides results in increased expression of IL1B mRNA] (PMID 16880258, 18457866, 18710581)
- Dexamethasone inhibits the reaction [Lipopolysaccharides results in increased expression of IL1B protein] (PMID 16880258, 24244327, 27568862)
- Dexamethasone inhibits the reaction [Lipopolysaccharides results in increased secretion of IL1B protein] (PMID 27568862, 30102002, 37115471)
- Dexamethasone inhibits the reaction [[Ovalbumin co-treated with Particulate Matter] results in increased expression of IL1B mRNA] (PMID 35335934)
- Dexamethasone inhibits the reaction [Silicon Dioxide results in increased expression of IL1B mRNA] (PMID 21414392)
- Dexamethasone inhibits the reaction [Spider Venoms results in increased expression of IL1B protein] (PMID 30261224)
- Dexamethasone inhibits the reaction [Tetradecanoylphorbol Acetate results in increased expression of IL1B protein] (PMID 29458014)
- Dexamethasone inhibits the reaction [Trinitrobenzenesulfonic Acid results in increased expression of IL1B mRNA] (PMID 25307695)
- Dexamethasone inhibits the reaction [[Vehicle Emissions results in increased abundance of Particulate Matter] which results in increased expression of IL1B protein] (PMID 39067743)
- Dexamethasone inhibits the reaction [Zymosan results in increased expression of IL1B mRNA] (PMID 18710581)
- Dexamethasone inhibits the reaction [Zymosan results in increased expression of IL1B protein] (PMID 12628480)
- [Dexamethasone co-treated with Rosiglitazone co-treated with 1-Methyl-3-isobutylxanthine co-treated with INS1 protein] results in decreased expression of IL1RL1 mRNA (PMID 16054899)
- Dexamethasone inhibits the reaction [Lipopolysaccharides results in increased expression of IL1RN mRNA] (PMID 16880258, 22185406)
- Dexamethasone inhibits the reaction [Lipopolysaccharides results in increased expression of IL2 protein] (PMID 27568862)
- Dexamethasone inhibits the reaction [Antigens, Dermatophagoides results in increased expression of IL4 mRNA] (PMID 31751647, 36610671)
- Dexamethasone inhibits the reaction [Lipopolysaccharides results in increased expression of IL4 protein] (PMID 27568862)
- Dexamethasone inhibits the reaction [ovalbumin-alum results in increased expression of IL4 mRNA] (PMID 27884791)
- Dexamethasone inhibits the reaction [[Ovalbumin co-treated with Aluminum Hydroxide] results in increased expression of IL4 protein] (PMID 35481609)
- Dexamethasone inhibits the reaction [[Ovalbumin co-treated with Particulate Matter] results in increased expression of IL4 mRNA] (PMID 35335934)
- Dexamethasone inhibits the reaction [Ovalbumin results in increased expression of IL4 protein] (PMID 31669322)
- Dexamethasone inhibits the reaction [Ovalbumin results in increased secretion of IL4 protein] (PMID 36350155)
- Dexamethasone inhibits the reaction [Picryl Chloride results in increased expression of IL4 mRNA] (PMID 21804303)
- [Dexamethasone co-treated with Curcumin] inhibits the reaction [[Ovalbumin co-treated with lipopolysaccharide, Escherichia coli O111 B4] results in increased expression of IL5 protein] (PMID 34998855)
- Dexamethasone inhibits the reaction [Lipopolysaccharides results in increased expression of IL5 protein] (PMID 27568862)
- Dexamethasone inhibits the reaction [[Ovalbumin co-treated with Aluminum Hydroxide] results in increased expression of IL5 protein] (PMID 35481609)
- Dexamethasone inhibits the reaction [Ovalbumin results in increased expression of IL5 mRNA] (PMID 25287866, 37004399)
- Dexamethasone inhibits the reaction [Ovalbumin results in increased expression of IL5 protein] (PMID 31669322, 37004399)
- Dexamethasone inhibits the reaction [Ovalbumin results in increased secretion of IL5 protein] (PMID 36350155)
- Mifepristone inhibits the reaction [Dexamethasone results in decreased expression of IL5 protein] (PMID 12504806)
- [bisphenol A co-treated with INS1 protein co-treated with 1-Methyl-3-isobutylxanthine co-treated with Dexamethasone] affects the expression of IL6 mRNA (PMID 33203037)
- boric acid promotes the reaction [[Dexamethasone co-treated with 1-Methyl-3-isobutylxanthine co-treated with INS protein] results in increased expression of IL6 mRNA] (PMID 28285642)
- [Cyclophosphamide co-treated with Dexamethasone] inhibits the reaction [Paraquat results in increased expression of IL6 mRNA] (PMID 36031164)
- [Dexamethasone co-treated with 1-Methyl-3-isobutylxanthine co-treated with INS protein] results in increased expression of IL6 mRNA (PMID 28285642)
- Dexamethasone inhibits the reaction [Antigens, Dermatophagoides results in increased expression of IL6 mRNA] (PMID 36610671)
- Dexamethasone inhibits the reaction [Bleomycin results in increased expression of IL6 mRNA] (PMID 28300665)
- Dexamethasone inhibits the reaction [[cadmium sulfate results in increased abundance of Cadmium] which results in increased expression of IL6 mRNA] (PMID 36090678)
- Dexamethasone inhibits the reaction [Dextran Sulfate results in increased expression of IL6 protein] (PMID 25448682)
- Dexamethasone inhibits the reaction [dichlobanil results in increased expression of IL6 protein] (PMID 23921153)
- Dexamethasone inhibits the reaction [Endotoxins results in increased secretion of IL6 protein] (PMID 10474051)
- Dexamethasone inhibits the reaction [Glycosides metabolite results in increased expression of IL6 protein] (PMID 23756126)
- Dexamethasone inhibits the reaction [lipopolysaccharide, E coli O55-B5 results in increased expression of IL6 protein] (PMID 30849337)
- Dexamethasone inhibits the reaction [lipopolysaccharide, Escherichia coli O111 B4 results in increased expression of IL6 mRNA] (PMID 38729284)
- Dexamethasone inhibits the reaction [lipopolysaccharide, Escherichia coli O111 B4 results in increased expression of IL6 protein] (PMID 30924981, 38729284)
- Dexamethasone inhibits the reaction [Lipopolysaccharides results in increased activity of IL6 protein] (PMID 26271896)
- Dexamethasone inhibits the reaction [Lipopolysaccharides results in increased expression of and results in increased secretion of IL6 protein] (PMID 35616142)
- Dexamethasone inhibits the reaction [Lipopolysaccharides results in increased expression of IL6 mRNA] (PMID 12185005, 15684043, 16880258)
- Dexamethasone inhibits the reaction [Lipopolysaccharides results in increased expression of IL6 protein] (PMID 21951872, 24244327, 24412305)
- Dexamethasone inhibits the reaction [Lipopolysaccharides results in increased secretion of IL6 protein] (PMID 10474051, 15684043, 27568862)
- Dexamethasone inhibits the reaction [[Ovalbumin co-treated with Particulate Matter] results in increased expression of IL6 mRNA] (PMID 35335934)
- Dexamethasone inhibits the reaction [Ovalbumin results in increased expression of IL6 mRNA] (PMID 37004399)
- Dexamethasone inhibits the reaction [Ovalbumin results in increased expression of IL6 protein] (PMID 31669322, 37004399)
- Dexamethasone inhibits the reaction [[Shiga Toxin 2 co-treated with Lipopolysaccharides] results in increased secretion of IL6 protein] (PMID 21731756)
- Dexamethasone inhibits the reaction [TNF protein results in increased secretion of IL6 protein] (PMID 10496964)
- Dexamethasone inhibits the reaction [[trimethyltin chloride results in increased abundance of trimethyltin] which results in increased expression of IL6 mRNA] (PMID 30993381)
- [[INS protein co-treated with 1-Methyl-3-isobutylxanthine co-treated with Dexamethasone] affects the susceptibility to Ethanol] which results in increased secretion of IL6 protein (PMID 32171850)
- Mifepristone inhibits the reaction [Dexamethasone inhibits the reaction [Lipopolysaccharides results in increased expression of IL6 mRNA]] (PMID 15684043)
- sodium pentaborate promotes the reaction [[Dexamethasone co-treated with 1-Methyl-3-isobutylxanthine co-treated with INS protein] results in increased expression of IL6 mRNA] (PMID 28285642)
- [1-Methyl-3-isobutylxanthine co-treated with Dexamethasone co-treated with INS protein co-treated with Indomethacin] results in increased expression of PPARG mRNA (PMID 30055130)
- [1-Methyl-3-isobutylxanthine co-treated with Dexamethasone co-treated with INS protein co-treated with Indomethacin] results in increased expression of PPARG protein (PMID 30055130)
- [1-Methyl-3-isobutylxanthine co-treated with Dexamethasone co-treated with INS protein] results in decreased abundance of Amino Acids analog (PMID 26820058)
- [1-Methyl-3-isobutylxanthine co-treated with Dexamethasone co-treated with INS protein] results in decreased abundance of glyoxylic acid analog (PMID 26820058)
- [1-Methyl-3-isobutylxanthine co-treated with Dexamethasone co-treated with INS protein] results in decreased abundance of phosphoric acid analog (PMID 26820058)
- [1-Methyl-3-isobutylxanthine co-treated with Dexamethasone co-treated with INS protein] results in increased abundance of carbamic acid analog (PMID 26820058)
- [1-Methyl-3-isobutylxanthine co-treated with Dexamethasone co-treated with INS protein] results in increased abundance of Desmosterol analog (PMID 26820058)
- [1-Methyl-3-isobutylxanthine co-treated with Dexamethasone co-treated with INS protein] results in increased abundance of Inositol analog (PMID 26820058)
- [1-Methyl-3-isobutylxanthine co-treated with Dexamethasone co-treated with INS protein] results in increased abundance of isopropyl palmitate analog (PMID 26820058)
- [1-Methyl-3-isobutylxanthine co-treated with Dexamethasone co-treated with INS protein] results in increased abundance of margaric acid analog (PMID 26820058)
- [1-Methyl-3-isobutylxanthine co-treated with Dexamethasone co-treated with INS protein] results in increased abundance of n-butylamine analog (PMID 26820058)
- [1-Methyl-3-isobutylxanthine co-treated with Dexamethasone co-treated with INS protein] results in increased abundance of Palmitic Acid analog (PMID 26820058)
- [1-Methyl-3-isobutylxanthine co-treated with Dexamethasone co-treated with INS protein] results in increased abundance of palmitoleic acid analog (PMID 26820058)
- [1-Methyl-3-isobutylxanthine co-treated with Dexamethasone co-treated with INS protein] results in increased abundance of phosphoric acid analog (PMID 26820058)
- [1-Methyl-3-isobutylxanthine co-treated with Dexamethasone co-treated with INS protein] results in increased abundance of sebacic acid analog (PMID 26820058)
- [1-Methyl-3-isobutylxanthine co-treated with Dexamethasone co-treated with INS protein] results in increased abundance of stearic acid analog (PMID 26820058)
- [1-Methyl-3-isobutylxanthine co-treated with Dexamethasone co-treated with INS protein] results in increased expression of JAM2 mRNA (PMID 24848799)
- [1-Methyl-3-isobutylxanthine co-treated with Dexamethasone co-treated with INS protein] results in increased expression of KCNK3 mRNA (PMID 24848799)
- [1-Methyl-3-isobutylxanthine co-treated with Dexamethasone co-treated with INS protein] results in increased expression of KRT79 mRNA (PMID 24848799)
- [1-Methyl-3-isobutylxanthine co-treated with Dexamethasone co-treated with INS protein] results in increased expression of LETMD1 mRNA (PMID 24848799)
- [1-Methyl-3-isobutylxanthine co-treated with Dexamethasone co-treated with INS protein] results in increased expression of LPCAT3 mRNA (PMID 24848799)
- [1-Methyl-3-isobutylxanthine co-treated with Dexamethasone co-treated with INS protein] results in increased expression of MCRIP2 mRNA (PMID 24848799)
- [1-Methyl-3-isobutylxanthine co-treated with Dexamethasone co-treated with INS protein] results in increased expression of MCUR1 mRNA (PMID 24848799)
- [1-Methyl-3-isobutylxanthine co-treated with Dexamethasone co-treated with INS protein] results in increased expression of MPC2 mRNA (PMID 24848799)
